Organism: Homo sapiens
Assembly: Heterotetramer

Components:
the complex Laminin-221 complex (CPX-1773), 1 copy
NID1 (Nidogen-1, UniProt P14543), 1 copy

All protein subunits: LAMA2, LAMB2, LAMC1, NID1
Evidence: biological system reconstruction evidence based on inference from background scientific knowledge used in manual assertion (ECO:0005547)
References: PMID 25387007, PMID 7556571, PMID 24727304, PMID 1350783, PMID 3109910

Complex: Laminin221-nidogen complex
Complex Portal accession: CPX-1285
Also called: Laminin-entactin complex; Laminin211-nidogen1 complex; Laminin-nidogen complex

An extracellular matrix complex responsible for basement membrane stabilization and cell-matrix adhesion. Crosslinking of the nidogen subunit from one complex to a laminin arm of a second by tissue transglutaminases forms large assemblies. Facilitates cell adhesion by binding collagens (e.g. collagen type I, CPX-1650 or collagen type IV, CPX-1723) and integrins (e.g. alpha3beta1, CPX-1797 or alphavbeta3, CPX-1795). May modify type I collagen scaffolds and thereby enhance myotube formation.

Properties: Nidogen binds laminin epidermal-growth-factor-like (LE) modules via its six-bladed beta-propeller domain. Laminin-gamma1 Asn-837 is crucial for this interaction. The complex binds cell membrane proteins (e.g. integrins) via the nidogen subunit and the long arm of the laminin complex.

Gene Ontology: calcium ion binding (GO:0005509); regulation of basement membrane organization (GO:0110011); protein complex involved in cell-matrix adhesion (GO:0098637); basement membrane (GO:0005604); positive regulation of muscle cell differentiation (GO:0051149); positive regulation of cell adhesion (GO:0045785); positive regulation of integrin-mediated signaling pathway (GO:2001046); collagen binding (GO:0005518); integrin binding (GO:0005178); extracellular matrix structural constituent (GO:0005201)